A drug

Properties
* Formula: C7H10N2O2S
* Exact mass: 186.0463
* Mol weight: 186.23

Efficacy
* Antithyroid, Thyroid hormone synthesis inhibitor

Targets
* TPO

Pathways of the targets
* Thyroid hormone synthesis (hsa04918)

Class
* Hormonal agent
* DG01934  Antithyroid agent

This drug is Carbimazole (INN).
KEGG drug D07616

Classification
* Anatomical Therapeutic Chemical (ATC) classification > H SYSTEMIC HORMONAL PREPARATIONS, EXCL. SEX HORMONES AND INSULINS > H03 THYROID THERAPY > H03B ANTITHYROID PREPARATIONS > H03BB Sulfur-containing imidazole derivatives > H03BB01 Carbimazole
* Drug groups > Hormonal agent > DG01934  Antithyroid agent
* Target-based classification of drugs > Enzymes > Oxidoreductases (EC1) > Peroxidase > TPO

Comment
* Same as: C07615
* ATC code: H03BB01

Cross-references
* CAS: 22232-54-8
* PubChem: 51091925
* ChEBI: 617099
* LigandBox: D07616
* NIKKAJI: J11.419G
